Equation: (2R)-2-hydroxy-3-(4-hydroxyphenyl)propanoate + (E)-4-coumaroyl-CoA = (R)-3-(4-hydroxyphenyl)lactoyl-CoA + (E)-4-coumarate
Left side:
- (2R)-2-hydroxy-3-(4-hydroxyphenyl)propanoate [(R)-3-(4-hydroxyphenyl)lactate]: CHEBI:10980; formula C9H9O4, charge -1; SMILES O=C([O-])[C@H](O)Cc1ccc(O)cc1
- (E)-4-coumaroyl-CoA [trans-4-coumaroyl-CoA(4−)]: CHEBI:85008; formula C30H38N7O18P3S, charge -4; SMILES CC(C)(COP(=O)([O-])OP(=O)([O-])OC[C@H]1O[C@@H](n2cnc3c(N)ncnc32)[C@H](O)[C@@H]1OP(=O)([O-])[O-])[C@@H](O)C(=O)NCCC(=O)NCCSC(=O)/C=C/c1ccc(O)cc1
Right side:
- (R)-3-(4-hydroxyphenyl)lactoyl-CoA [(R)-3-(4-hydroxyphenyl)lactoyl-CoA(4−)]: CHEBI:143007; formula C30H40N7O19P3S, charge -4; SMILES CC(C)(COP(=O)([O-])OP(=O)([O-])OC[C@H]1O[C@@H](n2cnc3c(N)ncnc32)[C@H](O)[C@@H]1OP(=O)([O-])[O-])[C@@H](O)C(=O)NCCC(=O)NCCSC(=O)[C@H](O)Cc1ccc(O)cc1
- (E)-4-coumarate [trans-4-coumarate]: CHEBI:12876; formula C9H7O3, charge -1; SMILES O=C([O-])/C=C/c1ccc(O)cc1
Reaction SMILES (left to right): O=C([O-])[C@H](O)CC1=CC=C(O)C=C1.CC(C)(COP(=O)([O-])OP(=O)([O-])OC[C@H]1O[C@@H](N2C=NC3=C2N=CN=C3N)[C@H](O)[C@@H]1OP(=O)([O-])[O-])[C@@H](O)C(=O)NCCC(=O)NCCSC(=O)/C=C/C1=CC=C(O)C=C1>>CC(C)(COP(=O)([O-])OP(=O)([O-])OC[C@H]1O[C@@H](N2C=NC3=C2N=CN=C3N)[C@H](O)[C@@H]1OP(=O)([O-])[O-])[C@@H](O)C(=O)NCCC(=O)NCCSC(=O)[C@H](O)CC1=CC=C(O)C=C1.O=C([O-])/C=C/C1=CC=C(O)C=C1
Status: approved, chemically balanced.

Literature: PMID:10849007, PMID:29168502

Enzyme classification: EC 2.8.3.17, 3-(aryl)acryloyl-CoA:(R)-3-(aryl)lactate CoA-transferase
Cross-references: MetaCyc RXN-19897
Rhea entry RHEA:59248.
